Fibrocystic Disease of Pancreas
Organism: Homo sapiens
Source: DisGeNet, disease

Members (7):
- CFTR, DCTN4, SCNN1A, SCNN1B, SCNN1G, TGFB1, TNFRSF1A